Pathway figure: Acidosis potentiates endothelium-dependent vasorelaxation and gap junction communication in the superior mesenteric artery
Paper: Acidosis potentiates endothelium-dependent vasorelaxation and gap junction communication in the superior mesenteric artery. Ipsita Mohanty, et al. Eur J Pharmacol. ;827:22-31. PMC5882507, F7
Candidate Homo sapiens genes, from OCR of the figure and alias matching: FGFR3, RASA1

Caption: Acetyl choline binds to muscarinic type 3 receptor (M3R) in the vascular endothelial cell to activate PLC-IP3-DAG pathway increasing [Ca2+]i which then activates eNOS and COX to release NO and PGI2, respectively. Subsequently, NO and PGI2 diffuse to the adjacent SMC where they interact with sGC and IP, thus increasing cytosolic cGMP and cAMP, the mediators of vasorelaxation. MEGJ, the channels allowing for the electrical and metabolic coupling between EC and SMC are formed by oligomerization of hexameric connexin to form connexon or hemichannel (HC). Acidosis augments the vasorelaxation by (i) activating eNOS-cGMP, (ii) stimulating COX-2-PGI2, (iii) opening up the connexon and hemichannels, and (iv) increasing the expression of connexins. Abbreviations used in figure 7: [Ca2+]i intracellular Ca2+; 18β-GA, 18β-glycyrrhetinic; AA, arachidonic acid; AC, adenylyl cyclase; cAMP, cyclic adenosine monophosphate; cGMP, cyclic guanosine monophosphate; COX, cyclooxygenase; Cx, connexin; DAG, diacylglycerol; eNOS, endothelial nitric oxide synthetase; GJ, gap junction; HC, hemichannels; IP, PGI2 receptor; IP3, inositol triphosphate; PGI2, prostacyclin; MEGJ, myoendothelial gap junctions; M3R, muscarinic receptor; PGIS, prostacyclin synthetase; sGC, soluble guanylyl cyclase; SER, sarcoplasmic reticulum; PLC, phospholipase C; NO, nitric oxide; L-NAME, L-NG-nitroarginine methyl ester; ODQ, 1H-[1,2,4]oxadiazolo[4,3-a]quinoxalin-1-one; SMC, smooth muscle cell. Arrows indicate stimulation, and red bars indicate inhibition.
